MNXR192407: arsenite efflux via ATP hydrolysis (periplasm)

Reaction: H(+) [side 1] + ADP [side 1] + arsenite [side 2] + phosphate [side 1] = ATP [side 1] + arsenite [side 1] + H2O [side 1]
Mass and charge balanced. Transport between compartments.
Compounds:
- H(+) (MNXM1; mnx:PROTON), H, charge 1, SMILES [H+]
- ADP (MNXM40333; chebi:456216), C10H12N5O10P2, charge -3, SMILES NC1=NC=NC2=C1N=CN2[C@@H]1O[C@H](COP(=O)([O-])OP(=O)([O-])[O-])[C@@H](O)[C@H]1O
- arsenite (MNXM739272; chebi:29242), H2AsO3, charge -1, SMILES [H]O[As]([O-])O[H]
- phosphate (MNXM9; chebi:43474), HO4P, charge -2, SMILES [H]OP(=O)([O-])[O-]
- ATP (MNXM3; chebi:30616), C10H12N5O13P3, charge -4, SMILES NC1=NC=NC2=C1N=CN2[C@@H]1O[C@H](COP(=O)([O-])OP(=O)([O-])OP(=O)([O-])[O-])[C@@H](O)[C@H]1O
- H2O (WATER; mnx:WATER), H2O, charge 0, SMILES [H]O[H]
EC numbers: 3.6.3.16 (Transferred entry: 7.3.2.7); 7.3.2.h

The same reaction in each source database:
- ModelSEED rxn08163 (arsenite efflux via ATP hydrolysis (periplasm); 3.6.3.16-RXN.cd; 3.6.3.16-RXN.ce; ASO3t8pp; ATP phosphohydrolase (arsenite-exporting); arsenical pump-driving ATPase; arsenical resistance ATPase; arsenite efflux via ATP hydrolysis; arsenite-translocating ATPase; arsenite-transporting ATPase): H2O [inside] + ATP [inside] + Arsenite [inside] = ADP [inside] + Phosphate [inside] + H+ [inside] + Arsenite [outside]
- ModelSEED rxn18356 (arsenite-transporting ATPase; 3.6.3.16-RXN.cd; 3.6.3.16-RXN.ce; 3.6.3.16-RXN.cp; ATP phosphohydrolase (arsenite-exporting); arsenical pump-driving ATPase; arsenical resistance ATPase; arsenite efflux via ATP hydrolysis; arsenite-translocating ATPase): H2O [inside] + ATP [inside] + Arsenite [inside] = ADP [inside] + Phosphate [inside] + H+ [inside] + Arsenite [outside]
- ModelSEED rxn27589 (3.6.3.16-RXN.ce; 3.6.3.16-RXN.cd; ATP phosphohydrolase (arsenite-exporting); arsenical pump-driving ATPase; arsenical resistance ATPase; arsenite efflux via ATP hydrolysis; arsenite-translocating ATPase; arsenite-transporting ATPase): H2O [inside] + ATP [inside] + Arsenite [inside] = ADP [inside] + Phosphate [inside] + H+ [inside] + Arsenite [outside]
- ModelSEED rxn37992 (3.6.3.16-RXN.cd; 3.6.3.16-RXN.ce; ATP phosphohydrolase (arsenite-exporting); arsenical pump-driving ATPase; arsenical resistance ATPase; arsenite efflux via ATP hydrolysis; arsenite-translocating ATPase; arsenite-transporting ATPase): H2O [inside] + ATP [inside] + Arsenite [inside] = ADP [inside] + Phosphate [inside] + H+ [inside] + Arsenite [outside]
- ModelSEED rxn38858 (arsenite-transporting ATPase; 3.6.3.16-RXN.cd; 3.6.3.16-RXN.ce; 3.6.3.16-RXN.cw; ATP phosphohydrolase (arsenite-exporting); arsenical pump-driving ATPase; arsenical resistance ATPase; arsenite efflux via ATP hydrolysis; arsenite-translocating ATPase): H2O [inside] + ATP [inside] + Arsenite [inside] = ADP [inside] + Phosphate [inside] + H+ [inside] + Arsenite [outside]
